MNXR202898: reaction in the MetaNetX namespace

Reaction: 3''-dehydroisovitexin (MNXM1378678) = 1,5-anhydro-D-erythro-hex-1-en-3-ulose (MNXM1379459) + apigenin (MNXM879)
Mass and charge balanced.
Compounds:
- 3''-dehydroisovitexin (MNXM1378678; chebi:194219), C21H17O10, charge -1, SMILES O=C1C=C(C2=CC=C(O)C=C2)OC2=C1C(O)=C([C@@H]1O[C@H](CO)[C@@H](O)C(=O)[C@H]1O)C([O-])=C2
- 1,5-anhydro-D-erythro-hex-1-en-3-ulose (MNXM1379459; chebi:195275), C6H8O5, charge 0, SMILES O=C1C(O)=CO[C@H](CO)[C@H]1O
- apigenin (MNXM879; chebi:58470), C15H9O5, charge -1, SMILES O=C1C=C(C2=CC=C(O)C=C2)OC2=C1C(O)=CC([O-])=C2
EC numbers: 4.1.99

The same reaction in each source database:
- MetaCyc RXN-23819: 3'-dehydroisovitexin => 1,5-anhydro-D-erythro-hex-1-en-3-ulose + apigenin
- Rhea 78775: 3''-dehydroisovitexin = 1,5-anhydro-D-erythro-hex-1-en-3-ulose + apigenin
